Enzyme: crocetin dialdehyde synthase
EC 1.13.11.84
Class: Oxidoreductases > Acting on single donors with incorporation of molecular oxygen (oxygenases) > With incorporation of two atoms of oxygen
Systematic name: zeaxanthin:oxygen 7',8'-oxidoreductase (bond-cleaving)
Also called: CCD2; zeaxanthin 7,8-dioxygenase

Reaction
- zeaxanthin + 2 O2 = crocetin dialdehyde + 2 3beta-hydroxy-beta-cyclocitral (overall reaction)
- (1a) zeaxanthin + O2 = 3beta-hydroxy-8'-apo-beta-carotenal + 3beta-hydroxy-beta-cyclocitral
- (1b) 3beta-hydroxy-8'-apo-beta-carotenal + O2 = crocetin dialdehyde + 3beta-hydroxy-beta-cyclocitral

Reactions in KEGG
- Zeaxanthin + 2 Oxygen <=> Crocetin dialdehyde + 2 (3S)-3-Hydroxycyclocitral (R09603)
- Zeaxanthin + Oxygen <=> beta-Citraurin + (3S)-3-Hydroxycyclocitral (R10843)
- beta-Citraurin + Oxygen <=> Crocetin dialdehyde + (3S)-3-Hydroxycyclocitral (R10844)

Substrates
- zeaxanthin; O2; 3beta-hydroxy-8'-apo-beta-carotenal

Products
- crocetin dialdehyde; 3beta-hydroxy-beta-cyclocitral; 3beta-hydroxy-8'-apo-beta-carotenal

Pathways
- Biosynthesis of various plant secondary metabolites (map00999)
- Metabolic pathways (map01100)
- Biosynthesis of secondary metabolites (map01110)

Comment
- The enzyme, characterized from the plant Crocus sativus (saffron), acts twice, cleaving 3beta-hydroxy-beta-cyclocitral off each 3-hydroxy end group. It is part of the zeaxanthin degradation pathway in that plant, leading to the different compounds that impart the color, flavor and aroma of the saffron spice. The enzyme can similarly cleave the 7-8 double bond of other carotenoids with a 3-hydroxy-beta-carotenoid end group.

Orthologs
- crocetin dialdehyde synthase (CCD2, K22458)

History
- EC 1.13.11.84 created 2011 as EC 1.14.99.42, modified 2014, transferred 2017 to EC 1.13.11.84

References
- Frusciante S et al. Novel carotenoid cleavage dioxygenase catalyzes the first dedicated step in saffron crocin biosynthesis. Proc Natl Acad Sci U S A 111:12246-51 (2014) PMID:25097262
- Ahrazem O et al. The carotenoid cleavage dioxygenase CCD2 catalysing the synthesis of crocetin in spring crocuses and saffron is a plastidial enzyme. New Phytol 209:650-63 (2016) PMID:26377696
- Ahrazem O et al. Evolutionarily distinct carotenoid cleavage dioxygenases are responsible for crocetin production in Buddleja davidii. J Exp Bot 68:4663-4677 (2017) PMID:28981773
